ykkC-yxkD regulon
Rhodobacterales bacterium HTCC2654, RegPrecise 3

Biological process: Multidrug resistance
Regulator family: RF00442
Regulog: ykkC-yxkD - Rhodobacterales
Regulator type: RNA regulatory element
Size: 6 genes in 1 operons
Method: comparative genomics reconstruction; positions are relative to the first gene's start codon

Regulated operons:
- uctB-uctP-uctA-speB-RB2654_08637-RB2654_08632. Element: CGTGCAGGACGCTTA... at -205 (score 76.5). Genes: uctB (RB2654_08657): Urea carboxylase-related ABC transporter, periplasmic substrate-binding protein; uctP (RB2654_08652): Urea carboxylase-related ABC transporter, permease protein; uctA (RB2654_08647): Urea carboxylase-related ABC transporter, ATPase protein; speB (RB2654_08642): Agmatinase (EC 3.5.3.11); RB2654_08637: hypothetical protein; RB2654_08632: Glycine/serine hydroxymethyltransferase.
